GNA11 (guanine nucleotide binding protein (G protein), alpha 11 (Gq class))
Signalling relations curated in SPIKE. Organism: Homo sapiens.

Member of: G-alpha (Q) (family); GNA (family)
Upstream: GNRHR activates (+) GNA11 [Hsieh 1992, PMID 1333052] [Grosse 2000, PMID 10734055]
Downstream: GNA11 inhibits (-) PIK3CA [Kraus 2004, PMID 15313914]
Downstream: GNA11 activates (+) PLA2G6 by glycosylation
Downstream: GNA11 activates (+) PLCB2 by phosphorylation [Hsieh 1992, PMID 1333052] [Naor 1986, PMID 3017978]
Interacts with: EDNRA (IP) [PMID 16189514]; RGS3 (IP) [PMID 16189514]; CFTR (Y2H) [PMID 17145710]